Pathway: gluconeogenesis
Organism: Pseudomonas fluorescens (strain ATCC BAA-477 / NRRL B-23932 / Pf-5)

Class: Carbohydrate biosynthesis

Member: Fructose-1,6-bisphosphatase class 1, gene fbp (PFL_0393), UniProt Q4KJP6, EC 3.1.3.11
  beta-D-fructose 1,6-bisphosphate + H2O = beta-D-fructose 6-phosphate + phosphate [RHEA:11064]
  Cofactors: Mg(2+)
  Location: Cytoplasm
  Evidence for the pathway: by sequence model
Member: Phosphoenolpyruvate carboxykinase (ATP), gene pckA (PFL_0284), UniProt Q4KK03, EC 4.1.1.49
  oxaloacetate + ATP = phosphoenolpyruvate + ADP + CO2 [RHEA:18617]
  Cofactors: Mn(2+)
  Location: Cytoplasm
  Function: Involved in the gluconeogenesis. Catalyzes the conversion of oxaloacetate (OAA) to phosphoenolpyruvate (PEP) through direct phosphoryl transfer between the nucleoside triphosphate and OAA.
  Evidence for the pathway: by sequence model
Member: Glucose-6-phosphate isomerase, gene pgi (PFL_5280), UniProt Q4K5Y1, EC 5.3.1.9
  alpha-D-glucose 6-phosphate = beta-D-fructose 6-phosphate [RHEA:11816]
  Location: Cytoplasm
  Function: Catalyzes the reversible isomerization of glucose-6-phosphate to fructose-6-phosphate.
  Evidence for the pathway: by sequence model
Member: Triosephosphate isomerase, gene tpiA (PFL_0839), UniProt Q4KIF9, EC 5.3.1.1
  D-glyceraldehyde 3-phosphate = dihydroxyacetone phosphate [RHEA:18585]
  Location: Cytoplasm
  Function: Involved in the gluconeogenesis. Catalyzes stereospecifically the conversion of dihydroxyacetone phosphate (DHAP) to D-glyceraldehyde-3-phosphate (G3P).
  Evidence for the pathway: by sequence model
